PDGFRB: innate immunity interactions
Curated in InnateDB. Organism: Homo sapiens.

PDGFRB interacts with ERRFI1 (physical association). pull down, fibroblast, kidney, PMID 19815557; affinity chromatography technology, PMID 19815557
PDGFRB interacts with SLC9A3R1 (physical association). affinity chromatography technology, PMID 11046132; pull down, glioblastoma cell line, PMID 15161943; x-ray crystallography, PMID 11882663; pull down, PMID 24012959
PDGFRB interacts with TNK2 (physical association). pull down, fibroblast, kidney, PMID 19815557; affinity chromatography technology, PMID 19815557